Drug: Diltiazem hydrochloride (JP19/USP)
KEGG drug D00616
Also called: Cardizem (TN); Cartia XT (TN); Dilacor XR (TN); Dilt-CD (TN)

[Properties]
Formula: C22H26N2O4S. HCl
Exact mass: 450.1380
Mol weight: 450.98

[Efficacy]
Antiarrhythmic, Antihypertensive, Vasodilator (coronary), Calcium channel blocker

[Diseases]
Hypertension
Angina

[Targets]
CACNA1-L

[Pathways of the targets]
cAMP signaling pathway (hsa04024)
Cardiac muscle contraction (hsa04260)
Adrenergic signaling in cardiomyocytes (hsa04261)
Vascular smooth muscle contraction (hsa04270)

[Metabolism]
Enzyme: CYP3A4

[Class]
Cardiovascular agent
DG01575  Calcium channel blocker
DG01496  Calcium channel L type blocker
DG01653  Antiarrhythmics
DG03231  Antihypertensive
Metabolizing enzyme substrate
DG01633  CYP3A/CYP3A4 substrate
DG02913  CYP3A4 substrate

[Products]
CARTIA (Actavis Pharma), CARTIA (Bryant Ranch Prepack), CARTIA (Bryant Ranch Prepack), CARTIA XT (DirectRx), DILTIAZEM HCI (HF Acquisition Co LLC), DILTIAZEM HCI (HF Acquisition Co LLC), DILTIAZEM HCL ER (Direct_Rx), DILTIAZEM HYDROCHLORIDE (A-S Medication Solutions), DILTIAZEM HYDROCHLORIDE (A-S Medication Solutions), DILTIAZEM HYDROCHLORIDE (A-S Medication Solutions), DILTIAZEM HYDROCHLORIDE (A-S Medication Solutions), DILTIAZEM HYDROCHLORIDE (A-S Medication Solutions), DILTIAZEM HYDROCHLORIDE (A-S Medication Solutions), DILTIAZEM HYDROCHLORIDE (A-S Medication Solutions), DILTIAZEM HYDROCHLORIDE (Accord Healthcare), DILTIAZEM HYDROCHLORIDE (Actavis Pharma), DILTIAZEM HYDROCHLORIDE (Alembic Pharmaceuticals Limited), DILTIAZEM HYDROCHLORIDE (Alembic Pharmaceuticals Limited), DILTIAZEM HYDROCHLORIDE (Alembic Pharmaceuticals Limited), DILTIAZEM HYDROCHLORIDE (Alembic Pharmaceuticals), DILTIAZEM HYDROCHLORIDE (Alembic Pharmaceuticals), DILTIAZEM HYDROCHLORIDE (Alembic Pharmaceuticals), DILTIAZEM HYDROCHLORIDE (American Health Packaging), DILTIAZEM HYDROCHLORIDE (American Health Packaging), DILTIAZEM HYDROCHLORIDE (Apotex Corp.), DILTIAZEM HYDROCHLORIDE (Bryant Ranch Prepack), DILTIAZEM HYDROCHLORIDE (Bryant Ranch Prepack), DILTIAZEM HYDROCHLORIDE (Bryant Ranch Prepack), DILTIAZEM HYDROCHLORIDE (Bryant Ranch Prepack), DILTIAZEM HYDROCHLORIDE (Bryant Ranch Prepack), DILTIAZEM HYDROCHLORIDE (Bryant Ranch Prepack), DILTIAZEM HYDROCHLORIDE (Bryant Ranch Prepack), DILTIAZEM HYDROCHLORIDE (Bryant Ranch Prepack), DILTIAZEM HYDROCHLORIDE (Bryant Ranch Prepack), DILTIAZEM HYDROCHLORIDE (Bryant Ranch Prepack), DILTIAZEM HYDROCHLORIDE (Bryant Ranch Prepack), DILTIAZEM HYDROCHLORIDE (Bryant Ranch Prepack), DILTIAZEM HYDROCHLORIDE (Bryant Ranch Prepack), DILTIAZEM HYDROCHLORIDE (Bryant Ranch Prepack), DILTIAZEM HYDROCHLORIDE (Bryant Ranch Prepack), DILTIAZEM HYDROCHLORIDE (Bryant Ranch Prepack), DILTIAZEM HYDROCHLORIDE (Bryant Ranch Prepack), DILTIAZEM HYDROCHLORIDE (Bryant Ranch Prepack), DILTIAZEM HYDROCHLORIDE (Bryant Ranch Prepack), DILTIAZEM HYDROCHLORIDE (Bryant Ranch Prepack), DILTIAZEM HYDROCHLORIDE (Bryant Ranch Prepack), DILTIAZEM HYDROCHLORIDE (Bryant Ranch Prepack), DILTIAZEM HYDROCHLORIDE (Bryant Ranch Prepack), DILTIAZEM HYDROCHLORIDE (Bryant Ranch Prepack), DILTIAZEM HYDROCHLORIDE (Bryant Ranch Prepack), DILTIAZEM HYDROCHLORIDE (Bryant Ranch Prepack), DILTIAZEM HYDROCHLORIDE (Cardinal Health 107), DILTIAZEM HYDROCHLORIDE (Chartwell RX), DILTIAZEM HYDROCHLORIDE (Cipla USA), DILTIAZEM HYDROCHLORIDE (Coupler LLC), DILTIAZEM HYDROCHLORIDE (Coupler LLC), DILTIAZEM HYDROCHLORIDE (Coupler LLC), DILTIAZEM HYDROCHLORIDE (Eugia US LLC), DILTIAZEM HYDROCHLORIDE (GLENMARK PHARMACEUTICALS), DILTIAZEM HYDROCHLORIDE (Golden State Medical Supply), DILTIAZEM HYDROCHLORIDE (Golden State Medical Supply), DILTIAZEM HYDROCHLORIDE (HF Acquisition Co. LLC DBA HealthFirst), DILTIAZEM HYDROCHLORIDE (Hikma Pharmaceuticals USA), DILTIAZEM HYDROCHLORIDE (Hikma Pharmaceuticals USA), DILTIAZEM HYDROCHLORIDE (Hospira), DILTIAZEM HYDROCHLORIDE (Ingenus Pharmaceuticals), DILTIAZEM HYDROCHLORIDE (Ingenus Pharmaceuticals), DILTIAZEM HYDROCHLORIDE (Macleods Pharmaceuticals Limited), DILTIAZEM HYDROCHLORIDE (Major Pharmaceuticals), DILTIAZEM HYDROCHLORIDE (Medical Purchasing Solutions), DILTIAZEM HYDROCHLORIDE (Medical Purchasing Solutions), DILTIAZEM HYDROCHLORIDE (Mylan Institutional), DILTIAZEM HYDROCHLORIDE (Mylan Pharmaceuticals), DILTIAZEM HYDROCHLORIDE (NCS HealthCare of KY), DILTIAZEM HYDROCHLORIDE (NCS HealthCare of KY), DILTIAZEM HYDROCHLORIDE (NORTHSTAR RX LLC), DILTIAZEM HYDROCHLORIDE (Northwind Health Company), DILTIAZEM HYDROCHLORIDE (Northwind Health Company), DILTIAZEM HYDROCHLORIDE (Northwind Health Company), DILTIAZEM HYDROCHLORIDE (NuCare Pharmaceuticals), DILTIAZEM HYDROCHLORIDE (NuCare Pharmaceuticals), DILTIAZEM HYDROCHLORIDE (NuCare Pharmaceuticals), DILTIAZEM HYDROCHLORIDE (OCEANSIDE PHARMACEUTICALS), DILTIAZEM HYDROCHLORIDE (Oceanside Pharmaceuticals), DILTIAZEM HYDROCHLORIDE (Oceanside Pharmaceuticals), DILTIAZEM HYDROCHLORIDE (Oceanside Pharmaceuticals), DILTIAZEM HYDROCHLORIDE (Preferred Pharmaceuticals), DILTIAZEM HYDROCHLORIDE (ProPharma Distribution), DILTIAZEM HYDROCHLORIDE (Proficient Rx LP), DILTIAZEM HYDROCHLORIDE (REMEDYREPACK), DILTIAZEM HYDROCHLORIDE (Safecor Health LLC), DILTIAZEM HYDROCHLORIDE (Sagent Pharmaceuticals), DILTIAZEM HYDROCHLORIDE (ScieGen Pharmaceuticals), DILTIAZEM HYDROCHLORIDE (ScieGen Pharmaceuticals), DILTIAZEM HYDROCHLORIDE (Slate Run Pharmaceuticals), DILTIAZEM HYDROCHLORIDE (Slate Run Pharmaceuticals), DILTIAZEM HYDROCHLORIDE (Sun Pharmaceutical Industries), DILTIAZEM HYDROCHLORIDE (Sun Pharmaceutical Industries), DILTIAZEM HYDROCHLORIDE (Sun Pharmaceutical Industries), DILTIAZEM HYDROCHLORIDE (Teva Pharmaceuticals USA), DILTIAZEM HYDROCHLORIDE (Upsher-Smith Laboratories), DILTIAZEM HYDROCHLORIDE (Upsher-Smith Laboratories), DILTIAZEM HYDROCHLORIDE (Viona Pharmaceuticals), DILTIAZEM HYDROCHLORIDE (Zydus Lifesciences Limited), DILTIAZEM HYDROCHLORIDE (Zydus Lifesciences Limited), DILTIAZEM HYDROCHLORIDE (Zydus Pharmaceuticals (USA)), DILTIAZEM HYDROCHLORIDE EXTENDED RELEASE (direct rx), DILTIAZEM HYDROCHLORIDE EXTENDED-RELEASE (AvKARE), DILTIAZEM HYDROCHLORIDE EXTENDED-RELEASE (Dr. Reddy's Labratories), MATZIM LA (Actavis Pharma), TIADYLT ER (Bryant Ranch Prepack), TIADYLT ER (Zydus Lifesciences Limited), TIADYLT ER (Zydus Pharmaceuticals (USA))

[Classification]
Anatomical Therapeutic Chemical (ATC) classification > C CARDIOVASCULAR SYSTEM > C05 VASOPROTECTIVES > C05A AGENTS FOR TREATMENT OF HEMORRHOIDS AND ANAL FISSURES FOR TOPICAL USE > C05AE Muscle relaxants > C05AE03 Diltiazem
Anatomical Therapeutic Chemical (ATC) classification > C CARDIOVASCULAR SYSTEM > C08 CALCIUM CHANNEL BLOCKERS > C08D SELECTIVE CALCIUM CHANNEL BLOCKERS WITH DIRECT CARDIAC EFFECTS > C08DB Benzothiazepine derivatives > C08DB01 Diltiazem
USP drug classification > Cardiovascular Agents > Antiarrhythmics > Vaughn Williams-Class IV > Diltiazem
USP drug classification > Cardiovascular Agents > Calcium Channel Blocking Agents, Nondihydropyridines > Diltiazem
Therapeutic category of drugs in Japan > 2  Agents affecting individual organs > 21  Cardiovascular agents > 217  Vasodilators > 2171  Coronary dilators
Drug groups > Cardiovascular agent > DG01575  Calcium channel blocker > DG01496  Calcium channel L type blocker > DG00331  Diltiazem
Drug groups > Cardiovascular agent > DG01653  Antiarrhythmics > DG00331  Diltiazem
Drug groups > Cardiovascular agent > DG03231  Antihypertensive > DG00331  Diltiazem
Drug groups > Metabolizing enzyme substrate > DG01633  CYP3A/CYP3A4 substrate > DG02913  CYP3A4 substrate > DG00331  Diltiazem
Target-based classification of drugs > Ion channels > Voltage-gated ion channels > Calcium channels > CACNA1-L
Drugs listed in the Japanese Pharmacopoeia > Chemicals
Drug metabolizing enzymes and transporters [br08309.html] > Drug metabolizing enzymes

[Comment]
Benzodiazepine derivative
Therapeutic category: 2171
ATC code: C05AE03 C08DB01
Chemical structure group: DG00331
Product (DG00331): D00616<JP/US>

[Cross-references]
CAS: 33286-22-5
PubChem: 7847682
ChEBI: 645509
LigandBox: D00616
J-GLOBAL: J253.795H
